MNXR193262: 3-oxoacyl-[acyl-carrier-protein] reductase

Reaction: a (4S,3R)-3-hydroxy-4-methylhexanoyl-[acp] + NADP(+) = a (4S)-4-methyl-3-oxohhexanoyl-[acp] + H(+) + NADPH
Mass and charge balanced.
Compounds:
- a (4S,3R)-3-hydroxy-4-methylhexanoyl-[acp] (MNXM1133891; metacycM:4-Methyl-3-Hydroxyhexanoyl-ACP), C21H37N3O10PS*2, charge -1, SMILES [*]N[C@@H](COP(=O)([O-])OCC(C)(C)[C@@H](O)C(=O)NCCC(=O)NCCSC(=O)C[C@H](O)[C@@H](C)CC)C([*])=O
- NADP(+) (MNXM5; chebi:58349), C21H25N7O17P3, charge -3, SMILES NC(=O)C1=CC=C[N+]([C@@H]2O[C@H](COP(=O)([O-])OP(=O)([O-])OC[C@H]3O[C@@H](N4C=NC5=C4N=CN=C5N)[C@H](OP(=O)([O-])[O-])[C@@H]3O)[C@@H](O)[C@H]2O)=C1
- a (4S)-4-methyl-3-oxohhexanoyl-[acp] (MNXM1133893; metacycM:4-Methyl-3-Oxohexanoyl-ACP), C21H35N3O10PS*2, charge -1, SMILES [*]N[C@@H](COP(=O)([O-])OCC(C)(C)[C@@H](O)C(=O)NCCC(=O)NCCSC(=O)CC(=O)[C@@H](C)CC)C([*])=O
- H(+) (MNXM1; mnx:PROTON), H, charge 1, SMILES [H+]
- NADPH (MNXM738702; chebi:57783), C21H26N7O17P3, charge -4, SMILES NC(=O)C1=CN([C@@H]2O[C@H](COP(=O)([O-])OP(=O)([O-])OC[C@H]3O[C@@H](N4C=NC5=C4N=CN=C5N)[C@H](OP(=O)([O-])[O-])[C@@H]3O)[C@@H](O)[C@H]2O)C=CC1
EC numbers: 1.1.1.100 (3-oxoacyl-[acyl-carrier-protein] reductase)

The same reaction in each source database:
- MetaCyc RXN-21614: a (4S,3R)-3-hydroxy-4-methylhexanoyl-[acp] + NADP+ <= a (4S)-4-methyl-3-oxohhexanoyl-[acp] + NADPH + H+
